# C1b-C2b:*-*:C1c+C5a-C2b+C5a; C1c-C2b:N1a-*:C1a+C1b-C1a+C2b
KEGG reaction class RC00833 (atom-type changes at the reaction centre, the different atoms and the matched atoms)

## Substrate-product pairs
* Crotonoyl-CoA / L-3-Aminobutyryl-CoA

## Reactions
* L-3-Aminobutyryl-CoA <=> Crotonoyl-CoA + Ammonia (R03030)

## Pathways
* Lysine degradation (rn00310)
* Metabolic pathways (rn01100)

## Orthologs
* 3-aminobutyryl-CoA ammonia-lyase [EC:4.3.1.14] (K18014)
